hsa-miR-378d
Homo sapiens, DIANA-TarBase

Experimentally supported targets (79):
- ADNP2 (ADNP homeobox 2)
- AFF4 (ALF transcription elongation factor 4)
- AHNAK (AHNAK nucleoprotein)
- APLP2 (amyloid beta precursor like protein 2)
- ATRNL1 (attractin like 1)
- BCL2 (BCL2 apoptosis regulator)
- BCL2L11 (BCL2 like 11)
- C2orf72 (chromosome 2 open reading frame 72)
- CBLL1 (Cbl proto-oncogene like 1)
- CCDC88C (coiled-coil and HOOK domain protein 88C)
- CCNI2 (cyclin I family member 2)
- CDK6 (cyclin dependent kinase 6)
- CRKL (CRK like proto-oncogene, adaptor protein)
- CYFIP1 (cytoplasmic FMR1 interacting protein 1)
- DEPDC5 (DEP domain containing 5, GATOR1 subcomplex subunit)
- DHFR2 (dihydrofolate reductase 2)
- DIPK2A (divergent protein kinase domain 2A)
- DNAJC1 (DnaJ heat shock protein family (Hsp40) member C1)
- DNM2 (dynamin 2)
- DYNC1H1 (dynein cytoplasmic 1 heavy chain 1)
- FBXW7 (F-box and WD repeat domain containing 7)
- FCSK (fucose kinase)
- FMN1 (formin 1)
- G3BP2 (G3BP stress granule assembly factor 2)
- GALNT10 (polypeptide N-acetylgalactosaminyltransferase 10)
- GAPVD1 (GTPase activating protein and VPS9 domains 1)
- GFM1 (G elongation factor mitochondrial 1)
- GFOD1 (Gfo/Idh/MocA-like oxidoreductase domain containing 1)
- GLS (glutaminase)
- H2AC8 (H2A clustered histone 8)
- HECA (HECA ribonucleoprotein granule regulator)
- HIVEP1 (HIVEP zinc finger 1)
- IFNAR1 (interferon alpha and beta receptor subunit 1)
- ING3 (inhibitor of growth family member 3)
- JADE3 (jade family PHD finger 3)
- KIZ (kizuna centrosomal protein)
- KLF5 (KLF transcription factor 5)
- LPP (LIM domain containing preferred translocation partner in lipoma)
- MAPK1 (mitogen-activated protein kinase 1)
- MRPL3 (mitochondrial ribosomal protein L3)
- MSI2 (musashi RNA binding protein 2)
- NR3C1 (nuclear receptor subfamily 3 group C member 1)
- OAZ1 (ornithine decarboxylase antizyme 1)
- OGT (O-linked N-acetylglucosamine (GlcNAc) transferase)
- OTULIN (OTU deubiquitinase with linear linkage specificity)
- PCF11 (PCF11 cleavage and polyadenylation factor subunit)
- PLEKHA3 (pleckstrin homology domain containing A3)
- PLIN3 (perilipin 3)
- PPP1R15B (protein phosphatase 1 regulatory subunit 15B)
- PPP2R5E (protein phosphatase 2 regulatory subunit B'epsilon)
- PRPSAP2 (phosphoribosyl pyrophosphate synthetase associated protein 2)
- PRR14L (proline rich 14 like)
- PTEN (phosphatase and tensin homolog)
- PTPN1 (protein tyrosine phosphatase non-receptor type 1)
- PURB (purine rich element binding protein B)
- RAD21 (RAD21 cohesin complex component)
- RAPGEF5 (Rap guanine nucleotide exchange factor 5)
- RBM26 (RNA binding motif protein 26)
- RIT1 (Ras like without CAAX 1)
- RO60 (Ro60, Y RNA binding protein)
- RPL37A (ribosomal protein L37a)
- RPN2 (ribophorin II)
- RPS10-NUDT3 (RPS10-NUDT3 readthrough)
- SCAMP2 (secretory carrier membrane protein 2)
- SDAD1 (SDA1 domain containing 1)
- SECISBP2L (SECIS binding protein 2 like)
- SH3PXD2A (SH3 and PX domains 2A)
- SMARCA2 (SWI/SNF related BAF chromatin remodeling complex subunit ATPase 2)
- SSH2 (slingshot protein phosphatase 2)
- SSR1 (signal sequence receptor subunit 1)
- STARD4 (StAR related lipid transfer domain containing 4)
- TECR (trans-2,3-enoyl-CoA reductase)
- TIMP2 (TIMP metallopeptidase inhibitor 2)
- TNFRSF12A (TNF receptor superfamily member 12A)
- TNFRSF21 (TNF receptor superfamily member 21)
- TSG101 (tumor susceptibility 101)
- TSLIG2 (tRNA splicing ligase complex subunit 2)
- UBN2 (ubinuclein 2)
- ZNF329 (zinc finger protein 329)
